Cer(d18:0/24:0) (cpd32309) in ModelSEED biochemistry

formula C42H85NO3, charge 0, mass 652.138; SMILES CCCCCCCCCCCCCCCCCCCCCCCC(=O)N[C@@H](CO)[C@H](O)CCCCCCCCCCCCCCC; InChIKey BPLYVSYSBPLDOA-WVILEFPPSA-N

Synonyms: N-(tetracosanoyl)-sphinganine; C24 dihydroceramide; C24 dihydrosphingosine; C24 sphinganine; C24DH Cer; N-[(2S,3R)-1,3-dihydroxyoctadecan-2-yl]tetracosanamide; N-tetracosanoylsphinganine; ceramide A (C24)

MetaCyc CPD-16352; ChEBI 52961

Formed in:
- Sphinganine + Lignoceroyl-CoA <=> CoA + H+ + Cer(d18:0/24:0) (rxn50212)
Consumed in:
- NADPH + O2 + H+ + Cer(d18:0/24:0) => H2O + NADP + N-(2-hydroxytetracosanoyl)-sphinganine (rxn50218)
- O2 + 2 H+ + Cer(d18:0/24:0) + 2 Fe(II)-[cytochrome b5] <=> H2O + N-tetracosanoyl-4-hydroxysphinganine + 2 Fe(III)-[cytochrome b5] (rxn50223)
- L-1-phosphatidyl-inositols + Cer(d18:0/24:0) <=> IPC-1 (C24) + a 1,2-diacyl-sn-glycerol (rxn50229)
- H2O + Cer(d18:0/24:0) <=> Sphinganine + tetracosanoate (rxn50244)